SR 140333
Cavia porcellus, Comparative Toxicogenomics Database, MeSH C085215

SR 140333 results in decreased activity of protein:
- TAC1 (PMID 14561836)
